Irx3 (Iroquois related homeobox 3)
Mus musculus, PhosphoSitePlus regulatory sites

Protein type: DNA-binding
UniProt: P81067

Modified sites with a known effect (3):
- S361 phosphorylation: SLAETATsPDNPRRS | function: molecular association, regulation; intracellular localization | process: transcription, induced | protein binding: IRX3 (induced) | note: IRX3 dimerization, nuclear translocation | PMID 34556885
- S389 phosphorylation: APPTLQLsPAAAAAA | function: molecular association, regulation; intracellular localization | process: transcription, induced | protein binding: IRX3 (induced) | note: IRX3 dimerization, nuclear translocation | PMID 34556885
- K409 ubiquitylation: LVSAPLGkFPAWTNR | function: protein degradation | process: transcription, inhibited | PMID 34556885
